Candidate Homo sapiens genes, from OCR of the figure and alias matching: CAT, BAX, NQO1, HMOX1

Caption: Mechanism of action of lotus leaves flavonoids (LLF) on A549 lung cancer cells
Paper: Lotus leaf flavonoids induce apoptosis of human lung cancer A549 cells through the ROS/p38 MAPK pathway. Xiang-Bo Jia, et al. Biol Res. 2021;54:7. PMC7923640, F11
Pathway figure: Action of lotus leaves flavonoids (LLF) on A549 lung cancer cells
